Curated chemical-gene interactions, Comparative Toxicogenomics Database
Organism: Mus musculus

The compound results in increased expression of protein:
- Ccs (PMID 19039664)

Interactions in context:
- [cobaltiprotoporphyrin binds to HPX protein] inhibits the reaction [the compound results in increased expression of CCS protein] (PMID 19039664)
- Copper Sulfate inhibits the reaction [the compound results in increased expression of CCS protein] (PMID 19039664)
- [Heme binds to HPX protein] inhibits the reaction [the compound results in increased expression of CCS protein] (PMID 19039664)
- the compound inhibits the reaction [Copper deficiency inhibits the reaction [[Heme binds to HPX protein] which results in increased expression of HMOX1 protein]] (PMID 19039664)

Compound: Triethylenephosphoramide (MeSH D013721)
